Pathway: serotonin biosynthesis
Organism: Oryctolagus cuniculus (Rabbit)

Class: Aromatic compound metabolism

Sub-pathway: serotonin from L-tryptophan
Step 1 of 2: Tryptophan 5-hydroxylase 1, gene TPH1, UniProt P17290, EC 1.14.16.4
  (6R)-L-erythro-5,6,7,8-tetrahydrobiopterin + L-tryptophan + O2 = 5-hydroxy-L-tryptophan + (4aS,6R)-4a-hydroxy-L-erythro-5,6,7,8-tetrahydrobiopterin [RHEA:16709]
  Cofactors: Fe(2+)
  Function: Oxidizes L-tryptophan to 5-hydroxy-l-tryptophan in the rate-determining step of serotonin biosynthesis.
  Evidence for the pathway: by similarity
